EC 1.13.11.45: linoleate 11-lipoxygenase (BRENDA)
Reaction: linoleate + O2 = (9Z,12Z)-(11S)-11-hydroperoxyoctadeca-9,12-dienoate
Class: Oxidoreductases > Acting on single donors with incorporation of molecular oxygen (oxygenases) > With incorporation of two atoms of oxygen
Synonyms: linoleate dioxygenase, manganese lipoxygenase, Mn-LO, LOX-1, Mn-LOX, lipoxygenase 2, 13R-MnLOX, 13 R -MnLOX, MGG_08499, Mo-MnLOX, MnLOX, manganese LOX, Fo-MnLOX, Cg-MnLOX, CspLOX2
KEGG pathways: Biosynthesis of secondary metabolites; Linoleic acid metabolism; alpha-Linolenic acid metabolism
MetaCyc pathways: alpha-linolenate metabolites biosynthesis; jasmonic acid biosynthesis; traumatin and (Z)-3-hexen-1-yl acetate biosynthesis

Koch, R.B.; Brumfiel, B.L.; Brumfiel, M.N. Calcium requirement for lipoxygenase catalyzed linoleate oxidation (1971), J. Am. Oil Chem. Soc., 48, 532-538.
Organisms: Glycine max, Phaseolus vulgaris
Protein: soy bean [Glycine max]; navy bean [Phaseolus vulgaris]
Substrates and products: linoleic acid + O2 -> (9Z,11E)-(13R)-hydroperoxyoctadecadienoic acid [Phaseolus vulgaris, Glycine max]
Metals and ions: Ca2+ (maximum activity between 0.24 and 0.92 mM in phosphate buffer) [Phaseolus vulgaris]; Ca2+ (maximum activity between 0.24 and 0.49 mM in phosphate buffer) [Glycine max]; Mg2+ (activation less effective than with Ca2+ in phosphate buffer) [Phaseolus vulgaris]; Mn2+ (activation less effective than with Ca2+ in phosphate buffer) [Phaseolus vulgaris]
Inhibitors (-): Tween 20 (inhibition of Ca2+-activated enzyme at pH 7.5 and 6.4, no inhibition at pH 6.4 in the absence of Ca2+) [Phaseolus vulgaris]
pH optimum: 6.4 (in the absence of Ca2+) [Phaseolus vulgaris]; 7.2 (in the presence of 0.37 mM Ca2+) [Phaseolus vulgaris]
pH range: 4-9 (in the presence of 0.37 mM Ca2+) [Phaseolus vulgaris]; 4-7 (in the absence of Ca2+) [Phaseolus vulgaris]

Su, C.; Oliw, E.H. Manganese lipoxygenase. Purification and characterization (1998), J. Biol. Chem., 273, 13072-13079.
Organisms: Gaeumannomyces graminis
Protein: take-all fungus
Substrates and products: alpha-linolenic acid + O2 -> (9Z,11E,15Z)-(13)-hydroperoxyoctadecatrienoic acid; gamma-linolenic acid + O2 -> (6Z,9Z,11E)-(13)-hydroperoxyoctadecatrienoic acid + (6Z,9Z,12Z)-(11)-hydroperoxyoctadecatrienoic acid; linoleic acid + O2 -> (9Z,11E)-(13R)-hydroperoxyoctadecadienoic acid
Metals and ions: Mn2+ (contains 0.5-1.0 atom per enzyme molecule)
Inhibitors (-): arachidonic acid (inhibits at 0.01 mM); eicosatetraynoic acid (50% of control activity at 0.01 mM); no inhibition by lipoxygenase inhibitors zileuton, esculetin and ICI 230487; N-(3-phenoxycinnamyl)acetohydroxamic acid (50% of control activity at 0.05 mM)
KM: 0.0024 mM for alpha-linolenic acid; 0.0044 mM for linoleic acid; 0.031 mM for O2
kcat: 18.3 s-1 for linoleic acid; 23.3 s-1 for O2; 40 s-1 for alpha-linolenic acid
Post-translational modification: glycoprotein
Molecular weight: 73000 Da (SDS-PAGE after deglycosylation); 135000 Da (gel filtration with Superdex 200 in 6 M urea); 160000 Da (gel filtration with Superdex 200)
pH optimum: 7 (broad pH optimum)
pH range: 5-11 (at pH 5.0 64% of maximum activity, at pH 11 69% of maximum activity)
Temperature optimum: 60 °C
Temperature range: 12-60 °C (8.8% of maximal activity at 12°C and 100% of maximal activity at 60°C, activity decreases sharply at 63°C)
Thermal stability: 63 °C (incubation for 5 min over 63°C decreases activity, no activity at 75°C)
Storage: 4°C, 3 mM NaN3, 0.2 mM GSH, several months, no loss of activity

Hamberg, M.; Su, C.; Oliw, E. Manganese lipoxygenase. Discovery of a bis-allylic hydroperoxide as product and intermediate in a lipoxygenase reaction (1998), J. Biol. Chem., 273, 13080-13088.
Organisms: Gaeumannomyces graminis
Protein: take-all fungus
Substrates and products: linoleic acid + O2 => (9Z,11E)-(13R)-hydroperoxyoctadecadienoic acid + (9Z,12Z)-(11S)-hydroperoxyoctadecadienoic acid

Su, C.; Sahlin, M.; Oliw, E.H. Manganese lipoxygenase has a mononuclear redox center (2002), Adv. Exp. Med. Biol., 507, 171-176.
Organisms: Gaeumannomyces graminis
Substrates and products: 11-(11S)-hydroperoxy-(9Z,12Z)-octadecadienoic acid -> 13-(13R)-hydroperoxy-(9Z,11E)-octadecadienoic acid (47% the rate of conversion of linolenic acid); linolenic acid + O2 -> 11-(11S)-hydroperoxy-(9Z,12Z)-octadecadienoic acid
Metals and ions: Manganese (mononuclear Mn center, 0.94 mol Mn per mol of protein)

Cristea, M.; Engstrom, K.; Su, C.; Hornsten, L.; Oliw, E.H. Expression of manganese lipoxygenase in Pichia pastoris and site-directed mutagenesis of putative metal ligands (2005), Arch. Biochem. Biophys., 434, 201-211.
Organisms: Gaeumannomyces graminis
Protein: expression in Pichia pastoris
Substrates and products: alpha-linolenic acid + O2 -> ?
Metals and ions: Mn2+ (1 mol per mol of protein)
KM: 0.0071 mM for alpha-linolenic acid (pH 9.0, 21°C)
Specific activity: 18 µmol/min/mg (pH 9.0, 21°C)
Source tissue: culture supernatant
Post-translational modification: glycoprotein (N-and O-glycosilation)
Variants: H274Q (no enzymic activity, loss of more than 95% of manganese content); H278E (no enzymic activity, loss of more than 95% of manganese content); H462E (no enzymic activity, loss of more than 95% of manganese content); H463Q (no significant change in activity); V602 deletion mutant, no enzymic activity, loss of more than 95% of manganese content; N466L (no significant change in activity); N466Q (no significant change in activity); Q467N (no significant change in activity)
Subunits: x * 80-100000, SDS-PAGE
pH optimum: 9
pH range: 7 (93% of maximum activity); 8 (98% of maximum activity)
Storage: 4°C, stable for months

Oliw, E.H.; Cristea, M.; Hamberg, M. Biosynthesis and isomerization of 11-hydroperoxylinoleates by manganese- and iron-dependent lipoxygenases (2004), Lipids, 39, 319-323.
Organisms: Gaeumannomyces graminis
Reaction and mechanism: linoleate + O2 = (9Z,12Z)-(11S)-11-hydroperoxyoctadeca-9,12-dienoate (mechanism via suprafacial migration of O2)
Substrates and products: 11-(11R)-hydroperoxy-(9Z,12Z)-octadecadienoic acid -> 9-(9R)-hydroperoxy-octadecadienoic acid (slow); 11-(11S)-hydroperoxy-(9Z,12Z)-octadecadienoic acid -> 13-(13R)-hydroperoxy-(9Z,11E)-octadecadienoic acid (rapid); 11-(11S)-hydroperoxy-(9Z,12Z)-octadecadienoic acid methyl ester -> 13-(13R)-hydroperoxy-(9Z,11E)-octadecadienoic acid methyl ester

Cristea, M.; Oliw, E.H. A G316A mutation of manganese lipoxygenase augments hydroperoxide isomerase activity: mechanism of biosynthesis of epoxyalcohols (2006), J. Biol. Chem., 281, 17612-17623.
Organisms: Gaeumannomyces graminis
Protein: Q8X151 (variant avenae)
Substrates and products: (13R)-hydroperoxylinolenic acid + O2 -> 13-ketolinolenic acid + epoxyalcohols (only mutant enzyme G316A; product: erythro- and threo-11-hydroxy-(12R,13R)-epoxy-(9Z,15Z)-octadecadienoic acids and one of the corresponding cis-epoxides as major products); linoleic acid + O2 -> (9Z,11E)-(13R)-hydroperoxyoctadecadienoic acid
Metals and ions: Mn2+
Inhibitors (-): eicosatetraynoic acid (0.1 mM, 75% inhibition); N-(3-phenoxycinnamyl) acetohydroxamic acid (0.3 mM, complete inhibition)
KM: 0.01 mM for (13R)-hydroperoxylinolenic acid (mutant enzyme G316A)
Variants: G316A (catalytically active, 7-8% of hydroperoxide isomerase activity); G316T (catalytically inactive); G316V (catalytically inactive)
Cloning: expressed in Pichia pastoris
Purification: phenyl-Sepharose column chromatography
Names used: Mn-LO

Cristea, M.; Oliw, E.H. On the singular, dual, and multiple positional specificity of manganese lipoxygenase and its G316A mutant (2007), J. Lipid Res., 48, 890-903.
Organisms: Gaeumannomyces graminis
Reaction and mechanism: linoleate + O2 = (9Z,12Z)-(11S)-11-hydroperoxyoctadeca-9,12-dienoate (reaction mechanism, tail-first model with rearrangement at C13 at the end of lipoxygenation, influenced by double bond configuration and the chain length of fatty acids, overview)
Substrates and products: (10Z,13Z,16Z)-nonadeca-10,13,16-trienoic acid + O2 -> ? (oxidation at the n-6 carbon and at the bis-allylic position n-8); (11Z,14Z,17Z)-eicosa-11,14,17-trienoic acid + O2 -> ? (oxidation at the n-6 carbon and at the bis-allylic position n-8); (5E,8E,11E,14E)-icosa-5,8,11,14-tetraenoic acid + O2 -> (5Z,8Z,11S,12E,14Z)-11-hydroperoxyicosa-5,8,12,14-tetraenoic acid + (5Z,8Z,11Z,13E,15R)-15-hydroperoxyicosa-5,8,11,13-tetraenoic acid (oxidation at the n-6 carbon and at the bis-allylic position n-8); (5Z,8Z,11Z,14Z,17Z)-docosa-5,8,11,14,17-pentaenoate + O2 -> ? (oxidation at the n-6 carbon and at the bis-allylic position n-8); (7Z,10Z,13Z,16Z,19Z)-docosa-7,10,13,16,19-pentaenoate + O2 -> ? (oxidation at the n-6 carbon and at the bis-allylic position n-8); (9Z,12Z,15Z)-octadeca-9,12,15-trienoic acid + O2 -> (13R)-hydroperoxyoctadecadienoic acid (via bis-allylic 11S-hydroperoxy fatty acid); (9Z,12Z,15Z)-octadeca-9,12,15-trienoic acid + O2 -> ? (oxidation at the bis-allylic n-5 carbon and at positions n-3, n-7, and n-6); 1,2-dilinoleoyl-sn-glycero-3-phosphocholine + O2 -> ? (product: main products with 14% and 10%, no production of 11-hydroxyoctadecanoic acid); linoleate + O2 -> (9Z,12Z)-(11S)-11-hydroperoxyoctadeca-9,12-dienoate (via bis-allylic 11S-hydroperoxy fatty acid); Mn-LO likely binds fatty acids tail-first and oxygenates many C16, C18, C20, and C22 fatty acids to significant amounts of bis-allylic hydroperoxides. Unsaturated C16-C22 fatty acids, other than 18:3n-3, 18:2n-6, or 17:3n-3, are poor substrates, possibly because of ineffective enzyme activation through Mn2+ to Mn3+ by the produced hydroperoxides, substrate specificities of wild-type and mutant enzymes, overview
Metals and ions: Mn2+ (a Mn-lipoxygenase)
Variants: G316A (site-directed mutagenesis, the mutant MnIII-LO G316A oxygenates mainly 16:3n-3 at positions n-7 and n-6, 19:3n-3 at n-10, n-8, and n-6, and 20:3n-3 at n-10 and n-8)
Cloning: expression of wild-type and G316A mutant enzymes in Pichia pastoris strain X-33, secretion to the cell medium
Purification: recombinant wild-type and mutant enzymes from Pichia pastoris cell medium by hydrophobic interaction and ion exchange chromatography
Names used: manganese lipoxygenase; Mn-LO

Oliw, E.H. Factors influencing the rearrangement of bis-allylic hydroperoxides by manganese lipoxygenase (2008), J. Lipid Res., 49, 420-428.
Organisms: Gaeumannomyces graminis
Protein: take-all fungus
Reaction and mechanism: linoleate + O2 = (9Z,12Z)-(11S)-11-hydroperoxyoctadeca-9,12-dienoate (reaction mechanism, tail-first model with rearrangement at C13 at the end of lipoxygenation, influenced by double bond configuration and the chain length of fatty acids, overview)
Substrates and products: (11Z,14Z)-eicosadienoic acid + O2 -> 15-hydroxyperoxy-(9Z,11E)-eicosadienoic acid; (11Z,14Z,17Z)-eicosa-11,14,17-trienoic acid + O2 -> 15-hydroxyperoxy-11Z,13E,17Z-eicosatrienoic acid (via 11-hydroperoxyoctadecadienoic acid, 13-hydroperoxyoctadecadienoic acid and 15-hydroperoxyoctadecadienoic acid); (9Z,12Z,15Z)-octadeca-9,12,15-trienoic acid + O2 -> ? (oxidation at the n-3 position); 1-linoleyl-lyso-glycerophosphatidylcholine + O2 -> 11-hydroxyoctadecanoic acid + 13-hydroxyoctadecanoic acid (via formation of the 13-hydroxyperoxy metabolite); 11-hydroperoxyoctadecadienoic acid + O2 -> 11,18-dihydroxy-12E,14Z,16E-eicosatrienoic acid (product: two diastereoisomers); alpha-linolenic acid + O2 -> (13R)-hydroperoxy octadecadienoic acid + 9-hydroperoxyoctadecadienoic acid; linoleate + O2 -> (9Z,12Z)-(11S)-11-hydroperoxyoctadeca-9,12-dienoate; linoleic acid + O2 -> ?; the enzyme catalyzes the rearrangement of bis-allylic S-hydroxyperoxides to allylic R-hydroperoxides, and the oxygenation of 18:2n-6 by suprafacial hydrogen abstraction at C11 and O2 insertion at the bis-allylic position C11 and, with double bond migation, at the allylic position C13, overview, 20:4n-6 is a poor substrate, substrate specificities of wild-type and mutant enzymes, overview
Metals and ions: Mn2+ (required for activity); no activity with Fe3+
KM: 0.0024 mM for linoleate (pH 7.5, 18:3n-3 substrate)
kcat: 40 s-1 for linoleate (pH 7.5, 18:3n-3 substrate)
Localisation: extracellular (secretion)
Variants: G316A (site-directed mutagenesis, the mutant changes the the position of lipoxygenation toward the carboxyl group of 20:2n-6 and 20:3n-3 and prevents the bis-allylic hydroperoxide of 20:3n-3 but not of 20:2n-6to interact with the catalytic metall); N466L (site-directed mutagenesis, the mutation hardly affects the bis-allylic hydroperoxide rearrangement); S469A (site-directed mutagenesis, the mutation hardly affects the bis-allylic hydroperoxide rearrangement, the mutant shows the same substrate profile as the wild-type enzyme)
pH optimum: 7.5 (assay at)
Cloning: expression in Pichia pastoris
Names used: manganese lipoxygenase; Mn-LOX

Hoffmann, I.; Hamberg, M.; Lindh, R.; Oliw, E.H. Novel insights into cyclooxygenases, linoleate diol synthases, and lipoxygenases from deuterium kinetic isotope effects and oxidation of substrate analogs (2012), Biochim. Biophys. Acta, 1821, 1508-1517.
Organisms: Glycine max
Substrates and products: (9E,12Z)-octadeca-9,12-dienoic acid + O2 -> ? (sLOX-1 oxidizes (9E,12Z)18:2 to 9-hydroperoxyoctadecadienoic acid in an R/S ratio of 60/40 and to 13-hydroperoxyoctadecadienoic acid); (9Z,12E)-octadeca-9,12-dienoic acid + O2 -> ? (sLOX-1 oxidizes (9Z,12E)18:2 slowly to the 9-hydroperoxy metabolite with 10E,12E configuration as the main product (65%) and to 13-hydroperoxyoctadecadienoic acid); (9Z,12E)18:2 is not oxidized at a detectable rate. sLOX-1 oxidizes (9E,12Z)18:2 more efficiently than (9Z,12E)18:2
Metals and ions: Fe2+ (non-heme iron)
pH optimum: 9 (assay at)
Temperature optimum: 23 °C (assay at)
Names used: LOX-1

Wennman, A.; Jerneren, F.; Hamberg, M.; Oliw, E.H. Catalytic convergence of manganese and iron lipoxygenases by replacement of a single amino acid (2012), J. Biol. Chem., 287, 31757-31765.
Organisms: Gaeumannomyces graminis
Natural substrates and products: (9Z,11S,12Z)-11-hydroperoxyoctadeca-9,12-dienoate + O2 -> (9Z,11E, 13R)-13-hydroperoxyoctadeca-9,11-dienoate; linoleate + O2 -> (9Z,11S,12Z)-11-hydroperoxyoctadeca-9,12-dienoate; 13R-MnLOX forms (11S)-hydroperoxyoctadecadienoic acid and (11R)-hydroperoxyoctadecatrienoic acid as intermediates during the linear phase of oxidation and the (13R)-hydroperoxides as main end products
Substrates and products: (9Z,11S,12Z)-11-hydroperoxyoctadeca-9,12-dienoate + O2 -> (9Z,11E,13R)-13-hydroperoxyoctadeca-9,11-dienoate; (9Z,12Z,15Z)-octadeca-9,12,15-trienoic acid + O2 -> ?; oxidation of 18:1 n-6 is performed by 13R-MnLOX
Metals and ions: Mn2+ (manganese-containing enzyme)
KM: 0.0005 mM for (9Z,12Z,15Z)-octadeca-9,12,15-trienoic acid (pH 9.0, temperature not specified in the publication, wild-type enzyme); 0.0027 mM for (9Z,12Z,15Z)-octadeca-9,12,15-trienoic acid (pH 9.0, temperature not specified in the publication, mutant L336V); 0.0036 mM for (9Z,12Z,15Z)-octadeca-9,12,15-trienoic acid (pH 9.0, temperature not specified in the publication, mutants L336A and L336F); 0.0065 mM for (9Z,12Z,15Z)-octadeca-9,12,15-trienoic acid (pH 9.0, temperature not specified in the publication, mutant L336V); 0.0073 mM for (9Z,12Z,15Z)-octadeca-9,12,15-trienoic acid (pH 9.0, temperature not specified in the publication, mutant F337I)
Function: evolution (overview of possible lipoxygenation positions of linoleic acid and partial alignment of 13R-MnLOX, sLOX-1, 8R-LOX, human 5-LOX, and rabbit 15-LOX covering an important region for regio- and stereospecificity. A few LOXs, including 9S-MnLOX, deviate from this rule of R/S stereospecificity); pentamer motif His-Val-Leu-Phe-His in MnLOX, 13R-MnLOX3 catalyzes suprafacial hydrogen abstraction and oxygenation
Variants: F337I (site-directed mutagenesis, replacement of Phe337 with Ile changes the stereochemistry of the 13-hydroperoxy metabolites of 18:2n-6 and 18:3n-3 (from 100% R to 69-74% S) with little effect on regiospecificity. The abstraction of the pro-S hydrogen of 18:2n-6 is retained, suggesting antarafacial hydrogen abstraction and oxygenation. The mutant shows highly reduced activity compared to the wild-type enzyme); G332A (site-directed mutagenesis, replacement of Gly332 with the larger hydrophobic residue selectively augments dehydration of (9Z,11E,13R,15Z)-13-hydroperoxyoctadeca-9,12,15-trienoic acid and increases the oxidation at C-13 of 18:1n-6); K52N (site-directed mutagenesis); L176K (site-directed mutagenesis); L336A (site-directed mutagenesis, replacement of Leu336 with the smaller hydrophobic residue shifts the oxygenation from C-13 toward C-9 with formation of 9S- and 9R-hydroperoxy metabolites of 18:2n-6 and 18:3n-3, the mutant shows highly reduced activity compared to the wild-type enzyme); L336F (site-directed mutagenesis, replacement of Leu336 with the larger hydrophobic residue selectively augments dehydration of (9Z,11E,13R,15Z)-13-hydroperoxyoctadeca-9,12,15-trienoic acid and increases the oxidation at C-13 of 18:1n-6, the mutant shows highly reduced activity compared to the wild-type enzyme); L336G (site-directed mutagenesis, replacement of Leu336 with the smaller hydrophobic residue shifts the oxygenation from C-13 toward C-9 with formation of 9S- and 9R-hydroperoxy metabolites of 18:2n-6 and 18:3n-3, the mutant shows highly reduced activity compared to the wild-type enzyme); L336V (site-directed mutagenesis, replacement of Leu336 with the smaller hydrophobic residue shifts the oxygenation from C-13 toward C-9 with formation of 9S- and 9R-hydroperoxy metabolites of 18:2n-6 and 18:3n-3, the mutant shows highly reduced activity compared to the wild-type enzyme); hydrophobic replacements of Leu336 can modify the hydroperoxide configurations at C-9 with little effect on the R configuration at C-13 of the 18:2n-6 and 18:3n-3 metabolites; Y158C (site-directed mutagenesis)
pH optimum: 9 (assay at)
Cloning: construction, expression, and secretion of truncated 13R-MnLOX, from mini DNA coding for the sequence Glu-Phe-His6-Leu-Gln-Thr39-Val-Leu-Pro to Val618, in Pichia pastoris
Purification: recombinant mini 13R-MnLOX from Pichia pastoris by hydrophobic interaction chromatography and gel filtration
Names used: 13R-MnLOX

Wennman, A.; Oliw, E.H. Secretion of two novel enzymes, manganese 9S-lipoxygenase and epoxy alcohol synthase, by the rice pathogen Magnaporthe salvinii (2013), J. Lipid Res., 54, 762-775.
Organisms: Gaeumannomyces graminis
Substrates and products: (9Z,12Z)-octadeca-9,12-dienoic acid + O2 -> (9S)-hydroperoxy-octadeca-10,12-dienoate (alpha-linoleate is converted via two intermediates, (11S)-hydroperoxy-(9Z,12Z)-octadecenoate and (13R)-hydroperoxy-(9Z,11E)-octadecadienoate, which are isomerized to the end product, probably after oxidation to peroxyl radicals, beta-fragmentation, and oxygen insertion at C-9); (9Z,12Z,15Z)-octadeca-9,12,15-trienoic acid + O2 -> (10E,12E,14E)-9,16-dihydroxy-octadeca-10,12,14-trienoate (gamma-linoleate is oxidized at C-9, C-11, and C-13); cf. EC 1.13.11.58, LC- and GC-MS analysis product analysis, overview
Metals and ions: Mn2+ (manganese 13R-lipoxygenase contains catalytic manganese, the catalytic domain of 13R-MnLOX contains a pentamer motif flanked by two His metal ligands, His-Val-Leu-Phe-His, in the presumed manganese binding region)
Function: evolution (9S-LOX contains catalytic manganese, and its sequence can be aligned with 77% identity to 13R-LOX with catalytic manganese lipoxygenase of the Take-all fungus. Alterations in the Sloane determinant of 9S-LOX and 13R-MnLOX with larger and smaller hydrophobic residues interconvert the regiospecific oxidation of 18:2n-6, presumably by altering the substrate position in relation to oxygen insertion); alterations in the Sloane determinant of 9S-LOX and 13R-MnLOX with larger and smaller hydrophobic residues interconvert the regiospecific oxidation of 18:2n-6, presumably by altering the substrate position in relation to oxygen insertion. The catalytic domain of 13R-MnLOX contains a pentamer motif flanked by two His metal ligands, His-Val-Leu-Phe-His, in the presumed manganese binding region. 9S-MnLOX, EC 1.13.11.58, catalyzes hydrogen abstraction at C-11 and oxygenation at C-9 and C-11 in a suprafacial manner in analogy with 13R-MnLOX
Variants: F347A (site-directed mutagenesis, the mutant oxidizes octadeca-9,11-dienoic acid to 11-hydroperoxyoctadecadienoate/(13R)-hydroperoxyoctadecadienoate/(9S)-hydroperoxyoctadecadienoate in an initial ratio of 50/42/8 and with almost complete consumption of 11-hydroperoxyoctadecadienoate to a ratio of 2/84/14. The (9E,11Z,15E)-octadeca-9,11,15-trienoic acid is transformed to 11- and (13R)-hydroperoxyoctadecatrienoic acid and to traces of (9S)-hydroperoxyoctadecatrienoic acid, essentially as native 13R-MnLOX); F347L (site-directed mutagenesis, (9E,11Z,15E)-octadeca-9,11,15-trienoic acid is oxidized to a 2:3 mixture of (9S)- and (13R)-dihydroxyoctadecatrienoic acid); F347V (site-directed mutagenesis); replacement Phe347 in 13R-MnLOX and changes the regiospecific oxidation of 18:2 n-6 in a consistent way, but the n-3 double bond of 18:3n-3 can reduce this effect. Mutations are designed to convert the pentamer motif to a hexamer motif to mimic FeLOX, but the mutants with the His-Val-Leu-Phe-Thr-His and His-Val-Leu-Phe-Gly-His motives are inactive, overview
pH optimum: 9 (assay at)
Temperature optimum: 22 °C (assay at)
Stability: 9S-LOX activity is less robust during expression and purification, possibly due to proteolysis, stability is not improved by addition of 0.001 mM pepstatin A, 0.001 mM leupeptin, or 1 mM EDTA to the growth medium
Cloning: recombinant expression of wild-type and mutant enzymes in Pichia pastoris
Purification: recombinant wild-type and mutant enzymes from Pichia pastoris by hydrophobic interaction chromatography, dialfiltration, and gel filtration
Names used: 13 R -MnLOX; manganese lipoxygenase

Wennman, A.; Jerneren, F.; Magnuson, A.; Oliw, E.H. Expression and characterization of manganese lipoxygenase of the rice blast fungus reveals prominent sequential lipoxygenation of alpha-linolenic acid (2015), Arch. Biochem. Biophys., 583, 87-95 .
Organisms: Pyricularia oryzae
Protein: MGG_08499 (G4NAP4)
Substrates and products: 1,2-dilinoleoyl-phosphatidylcholine + O2 -> ? (a poor substrate); 1-linoleoyl-2-hydroxy-phosphatidylcholine + O2 -> ? (an excellent substrate); linoleate + O2 -> (9Z,12Z)-(11S)-11-hydroperoxyoctadeca-9,12-dienoate; lyso-phosphatidylcholine + O2 -> ? (substrate from soybean); the enzyme can also convert linoleate to (9S,10E,12Z)-9-hydroperoxy-10,12-octadecadienoate and (9Z,11E)-(13R)-13-hydroperoxyoctadeca-9,11-dienoate, cf. linoleate 9S-lipoxygenase/EC 1.13.11.58 and linoleate 13R-lipoxygenase. Oxygen consumption monitoring
Metals and ions: Cu2+ (enzyme-bound, is eliminated by denaturation of the enzyme protein); Fe2+ (required, low amount bound to the enzyme); Mn2+ (required, high amount bound to the enzyme, exogenous Mn2+ does not enhance the enzyme activity)
KM: Michaelis-Menten kineticss
Specific activity: 2.01 µmol/min/mg (purified recombinant enzyme, pH 9.0, 21°C)
Post-translational modification: glycoprotein (the deglycosylation process reduces the recombinant enzyme activity, but more than 50% is retained)
Subunits: x * 11000-130000, glycosylated recombinant enzyme, SDS-PAGE, x * 70000, about, deglycosylated recombinant enzyme, SDS-PAGE
pH optimum: 9 (assay at)
Temperature optimum: 21 °C (assay at)
Thermal stability: 60 °C (the deglycosylation process slightly decreases the melting temperature of recombinant Mo-MnLOX from 60°C to 56°C)
Cloning: gene MGG_08499, DNA and amino acid sequence determination and analysis, recombinant expression and secretion of the enzyme in Pichia pastoris
Purification: recombinant secreted enzyme 43fold from Pichia pastoris by hydrophobic interaction chromatography and gel filtration
Names used: manganese lipoxygenase; MGG_08499; MnLOX; Mo-MnLOX

Wennman, A.; Magnuson, A.; Hamberg, M.; Oliw, E.H. Manganese lipoxygenase of F. oxysporum and the structural basis for biosynthesis of distinct 11-hydroperoxy stereoisomers (2015), J. Lipid Res., 56, 1606-1615 .
Organisms: Colletotrichum gloeosporioides, Fusarium oxysporum
Substrates and products: (11Z,14Z)-eicosa-11,14-dienoic acid + O2 -> ? (LC-MS analysis shows that Fo-MnLOX oxidizes (11Z,14Z)-eicosa-11,14-dienoic acid efficiently at both C-15 and C-11) [Fusarium oxysporum]; (11Z,14Z,17Z)-eicosa-11,14,17-trienoic acid + O2 -> ? [Fusarium oxysporum]; 1-linoleoyl-2-lyso-phosphatidylcholine + O2 -> ? [Fusarium oxysporum]; linolenate + O2 -> (11S)-hydroperoxyoctadecadienoic acid + (13R)-hydroperoxyoctadecadienoic acid + (9S)-hydroperoxyoctadecadienoic acid [Colletotrichum gloeosporioides]; linolenate + O2 -> (11R)-hydroperoxyoctadecadienoic acid + 13S-hydroperoxyoctadecadienoic acid + 9(S/R)-hydroperoxyoctadecadienoic acid (Fo-MnLOX, with support of Ser348, binds linoleic acid so that the pro R rather than the pro S hydrogen at C-11 interacts with the metal center, but retains the suprafacial oxygenation mechanism observed in other MnLOXs) [Fusarium oxysporum]; lyso-phosphatidylcholine + O2 -> ? (substrate from soybean) [Colletotrichum gloeosporioides, Fusarium oxysporum]; the 11-hydroperoxide does not undergo the rapid beta-fragmentation observed with 13R-MnLOX. No significant oxidation of (7Z,10Z,13Z)-hexadeca-7,10,13-trienoic acid, (6Z,9Z,12Z)-octadeca-6,9,12-trienoic acid, and arachidonic acid. The alpha-linolenic acid, which forms 11R-hydro(pero)xy-9Z,12Z,15Z-octadecatrienoic acid as a main metabolite, is oxidized to 9- and 13R-hydro(pero)xy-9Z,11E,15Z-octadecatrienoic acid at a much lower rate compared with linoleic acid, (11Z,14Z)-eicosa-11,14-dienoic acid, and (11Z,14Z,17Z)-eicosa-11,14,17-trienoic acid. Substrate specificity, overview [Fusarium oxysporum]; the 11-hydroperoxide does not undergo the rapid beta-fragmentation observed with 13R-MnLOX. Oxidation of [11S-2H]-linoleic acid by Cg-MnLOX is accompanied by loss of deuterium and a large kinetic isotope effect. Substrate specificity, overview [Colletotrichum gloeosporioides]
Metals and ions: Fe2+ (enzyme-bound) [Colletotrichum gloeosporioides, Fusarium oxysporum]; Mn2+ (enzyme-bound, has catalytic function) [Colletotrichum gloeosporioides]; Mn2+ (enzyme-bound, has catalytic function, but does not activate the enzyme exogenously) [Fusarium oxysporum]; determination of metal contents by EPR analysis [Colletotrichum gloeosporioides, Fusarium oxysporum]
Inhibitors (-): Cu2+ (enzyme-bound) [Colletotrichum gloeosporioides]; Cu2+ (enzyme-bound, inhibits linoleate oxidation) [Fusarium oxysporum]
KM: Michaelis-Menten kinetics [Colletotrichum gloeosporioides, Fusarium oxysporum]; 0.0106 mM for (11Z,14Z)-eicosa-11,14-dienoic acid (pH 9.0, temperature not specified in the publication, recombinant enzyme) [Fusarium oxysporum]; 0.0112 mM for (11Z,14Z,17Z)-eicosa-11,14,17-trienoic acid (pH 9.0, temperature not specified in the publication, recombinant enzyme) [Fusarium oxysporum]; 0.0122 mM for linolenate (pH 9.0, temperature not specified in the publication, recombinant enzyme) [Fusarium oxysporum]
kcat: 0.0122 s-1 for linolenate (pH 9.0, temperature not specified in the publication, recombinant enzyme) [Fusarium oxysporum]
Function: evolution (the predicted active site of all Mn-LOXs contains Phe except for Ser 348 in this position of Fo-MnLOX) [Fusarium oxysporum]; structure-function analysis [Colletotrichum gloeosporioides, Fusarium oxysporum]
Localisation: extracellular [Fusarium oxysporum]
Variants: L530R (site-directed mutagenesis) [Fusarium oxysporum]; replacement of a single amino acid in the active site of LOXs can alter the product profile [Fusarium oxysporum]; S348F (site-directed mutagenesis, the mutant enzyme shows altered reaction stereospecificity compared to the wild-type enzyme) [Fusarium oxysporum]
pH optimum: 9 (assay at) [Fusarium oxysporum]
Cloning: DNA and amino acid sequence determination and analysis, phylogenetic tree of two LOX prototypes from different species, recombinant expression and secretion of wild-type and mutant enzymes in Pichia pastoris [Fusarium oxysporum]
Purification: recombinant secreted wild-type and mutant enzymes from Pichia pastoris by hydrophobic interaction chromatography, ultrafiltration, and gel filtration [Fusarium oxysporum]
Names used: Cg-MnLOX [Colletotrichum gloeosporioides]; Fo-MnLOX [Fusarium oxysporum]; manganese lipoxygenase [Colletotrichum gloeosporioides, Fusarium oxysporum]; manganese LOX [Colletotrichum gloeosporioides, Fusarium oxysporum]

Newie, J.; Neumann, P.; Werner, M.; Mata, R.A.; Ficner, R.; Feussner, I. Lipoxygenase 2 from Cyanothece sp. controls dioxygen insertion by steric shielding and substrate fixation (2017), Sci. Rep., 7, 2069 .
Organisms: Rippkaea orientalis PCC 8801
Protein: PCC8801_3106 (B7JX99)
Reaction and mechanism: linoleate + O2 = (9Z,12Z)-(11S)-11-hydroperoxyoctadeca-9,12-dienoate (the LOX reaction is always catalyzed at a 1Z,4Z-pentadiene system of a polyunsaturated fatty acid. In the initial step, a hydrogen atom is abstracted from the central bis-allylic methylene group by the non-heme iron or in few cases manganese in the active site. During this rate-limiting step, Fe(III) is reduced to Fe(II) in the former case and a substrate radical is formed which rapidly delocalizes over the five carbon unit. Addition of dioxygen yields a peroxyl radical, which is finally reduced to the hydroperoxide product)
Natural substrates and products: linoleate + O2 -> (9Z,12Z)-(11S)-11-hydroperoxyoctadeca-9,12-dienoate
Substrates and products: linoleate + O2 -> (9Z,12Z)-(11S)-11-hydroperoxyoctadeca-9,12-dienoate (analysis of substrate conformation and environment, overview)
Cofactors: iron cofactor (coordination of the iron cofactor, overview)
Metals and ions: Fe3+ (non-heme iron, required. The catalytic non-heme iron, deeply buried in the CspLOX2 active site, is coordinated by three invariant histidines (His257, His262, His449), Asn453 and the carboxy group of the C-terminal Ile569. The sixth ligand of the octahedrally coordinated iron, which is positioned towards the putative substrate binding channel, is a water (Fe2+-H2O) or hydroxide molecule (Fe3+-OH) acting as a catalytic base for hydrogen abstraction during catalysis, coordination of the iron cofactor, overview)
Function: residues around the active site direct dioxygen to a preferred carbon atom and stereo configuration in the substrate fatty acid. An active site clamp fixing the pentadiene system of the substrate together with steric shielding controls the stereo- and regiospecific positioning of dioxygen at all positions of the reacting pentadiene system of substrate fatty acids. The restricted space in the kink region is required for effective 11-HPODE formation by CspLOX2, as a tight and kinked substrate-binding channel might induce slight distorsions in the reacting pentadiene system, thus altering the reactivity, structure-activity analysis, modeling, overview. Crucial residues in the direct environment of the narrow active site that form a clamp-like structure include Leu304, Leu258, Ile296, Ala300, Leu502 and Leu506. Molecular dynamics simulations support a major role of steric shielding of active site clamp
Variants: A300G (site-directed mutagenesis, structure comparison with wild-type enzyme, enantioselectivity towards formation of 9R- and 13S-hydroperoxyoctadeca-9,12-dienoate is increased compared to the wild-type enzyme); I296A (site-directed mutagenesis, structure comparison with wild-type enzyme, the stereospecificity of the mutant activity is inverted compared to the wild-type enzyme); L258V (site-directed mutagenesis, structure comparison with wild-type enzyme, the mutation only slightly affects the enzyme activity); L502V (site-directed mutagenesis, structure comparison with wild-type enzyme, enantioselectivity towards formation of 9R- and 13S-hydroperoxyoctadeca-9,12-dienoate is increased compared to the wild-type enzyme); L506V (site-directed mutagenesis, structure comparison with wild-type enzyme, the stereospecificity of the mutant activity is inverted compared to the wild-type enzyme); modulating the cavity volume around the pentadiene system of linoleic acid shifts the product formation towards 9S-, 9R-, 13S- or 13R-hydroperoxides in correlation with the site of mutation, thus decreasing the amount of the bis-allylic 11R-hydroperoxide
Crystal structure: purified recombinant wild-type enzyme CspLOX2, sitting drop vapor diffusion method, from well solution of 10% PEG 4000, 0.1 M MES/imidazole pH 6.5, 20% glycerol and 0.02% alcohols (1,6-hexanediol, 1-butanol, 1,2-propanediol, 2-propanol, 1,4-butanediol, and 1,3-propanediol), 10 days, purified recombinant CspLOX2 mutant enzymes by hanging drop vapour diffusion method, from well solution of 12.5-15 PEG 4000, 8-12% glycerol, 0.1 M MES/imidazole pH 6.1, and 0-600 mM NaCl, X-ray diffraction structure determination and analysis at 1.8 A resolution. Crystals of a CspLOX2 substrate complex are not obtained
Cloning: recombinant expression of His-tagged enzyme in Escherichia coli strain BL21 Star
Purification: recombinant His-tagged enzyme from Escherichia coli strain BL21 Star by nickel affinity chromatography, gel filtration, and ultrafiltration
Names used: CspLOX2; lipoxygenase 2